nitroglycerin degradation (MetaCyc pathway; reactions matched in BKMS-react)

- aldehyde dehydrogenase (NAD+) (EC 1.2.1.3) [Homo sapiens ALDH1A1, ALDH1B1, ALDH3A2, ALDH3B2, ALDH7A1, ALDH9A1, ALDH2; Mus musculus Aldh1a1, Aldh1a7, Aldh1b1, Aldh3a2, Aldh3b2, Aldh3b3, Aldh7a1, Aldh9a1, Aldh2; Saccharomyces cerevisiae S288C ALD2, ALD3, HFD1; Arabidopsis thaliana ALDH22A1, ALDH2B4, ALDH2B7, ALDH2C4, ALDH3F1, ALDH3H1, ALDH3I1, ALDH7B4; Bacillus subtilis subsp. subtilis str. 168 ywdH, aldX, dhaS, aldY];  (EC 1.7.1): glyceryl trinitrate + NADH + H+ = 1,3-glyceryl dinitrate + nitrite + NAD+
   note: natural substrates
   ids: MetaCyc R201-RXN_WOP; BRENDA BS405315
-  (EC 1.7.1): nitroglycerin + NADPH = 1,3-dinitroglycerol + nitrite + NADP+
   note: natural substrates
   ids: MetaCyc R201-RXN
-  (EC 1.7.1): nitroglycerin + NADPH = nitrite + 1,2-dinitroglycerol + NADP+
   note: natural substrates
   ids: MetaCyc R203-RXN
-  (EC 1.7.1): nitroglycerin + NADH = nitrite + 1,2-dinitroglycerol + NAD+
   note: natural substrates
   ids: MetaCyc R203-RXN_WOP
-  (EC 1.7.1): 1,3-dinitroglycerol + NADPH = 1-mononitroglycerol + nitrite + NADP+
   note: natural substrates
   ids: MetaCyc R202-RXN
-  (EC 1.7.1): 1,3-dinitroglycerol + NADH = 1-mononitroglycerol + nitrite + NAD+
   note: natural substrates
   ids: MetaCyc R202-RXN_WOP
-  (EC 1.7.1): 1,2-dinitroglycerol + NADPH = 1-mononitroglycerol + nitrite + NADP+
   note: natural substrates
   ids: MetaCyc R204-RXN
-  (EC 1.7.1): 1,2-dinitroglycerol + NADH = 1-mononitroglycerol + nitrite + NAD+
   note: natural substrates
   ids: MetaCyc R204-RXN_WOP
-  (EC 1.7.1): 1,2-dinitroglycerol + NADPH = 2-mononitroglycerol + nitrite + NADP+
   note: natural substrates
   ids: MetaCyc RXN-15252
-  (EC 1.7.1): 1,2-dinitroglycerol + NADH = 2-mononitroglycerol + nitrite + NAD+
   note: natural substrates
   ids: MetaCyc RXN-15252_WOP
Gene names in square brackets are Swiss-Prot proteins with that EC number.